MNXR205907: reaction in the MetaNetX namespace

Reaction: (2-Hydroxy-3-octadeca-6,9,12-trienoyloxypropyl) 2-(trimethylazaniumyl)ethyl phosphate + cholesterol ester = Phosphatidylcholine + cholesterol
Not balanced or not checked.
Compounds:
- (2-Hydroxy-3-octadeca-6,9,12-trienoyloxypropyl) 2-(trimethylazaniumyl)ethyl phosphate (MNXM1373248; chebi:181146), C26H48NO7P, charge 0, SMILES CCCCCC=CCC=CCC=CCCCCC(=O)OCC(O)COP(=O)([O-])OCC[N+](C)(C)C
- cholesterol ester (MNXM1564118; vmhM:xolest2_hs), C28H45O2*, charge 0, SMILES [*]C(=O)O[C@H]1CC[C@@]2(C)C(=CC[C@H]3[C@@H]4CC[C@H]([C@H](C)CCCC(C)C)[C@@]4(C)CC[C@@H]32)C1
- Phosphatidylcholine (MNXM1564056; vmhM:pchol_hs), C10H18NO8P*2, charge 0, SMILES [*]C(=O)OCC(COP(=O)([O-])OCC[N+](C)(C)C)OC([*])=O
- cholesterol (MNXM726122; chebi:16113), C27H46O, charge 0, SMILES CC(C)CCC[C@@H](C)[C@H]1CC[C@H]2[C@@H]3CC=C4C[C@@H](O)CC[C@]4(C)[C@H]3CC[C@]12C

The same reaction in each source database:
- VMH LCAT31e: cholesterol + Phosphatidylcholine => cholesterol ester + 1-Octadeca-Trienoylglycerophosphocholine, Sn1-Lpc (18:3, Delta 6, 9, 12)
